# Transferred to
EC 3.4.12.1
